Pathway figure: Tissue Specific DNA Repair Outcomes Shape the Landscape of Genome Editing
Paper: Tissue Specific DNA Repair Outcomes Shape the Landscape of Genome Editing. Mathilde Meyenberg, et al. Front Genet. 2021;12:728520. PMC8446275, F1
Candidate Homo sapiens genes, from OCR of the figure and alias matching: RAD51, BRCA1, PAM, LIG4
Candidate Mus musculus genes, from OCR of the figure and alias matching: Rad51, Brca1, Pam, Lig4

Caption: Repair outcomes after a Cas9-induced DNA double-strand break (DSB) and strategies for enhancing precise repair. (A) Cas9, targeted by a sgRNA, induces a DSB in a precise region of the genome. Non-homologous end-joining (NHEJ), promoted by 53BP1, is the default repair pathway. Through the coordinated action of factors such as DNA-PK and LIG4, NHEJ repairs the DSB by re-joining the DNA-ends in an error-prone manner. This results in small insertions and deletions (indels) that can generate a loss-of-function allele if a frameshift is generated. If end-resection occurs [mediated by CtIP and MRE11-Rad50-NBS1 (MRN)], microhomology-mediated end-joining (MMEJ), or homology-directed repair (HDR) function. The repair outcome following MMEJ-mediated repair can vary, although this can be predicted since it depends on regions of microhomology and leads to larger indels. HDR, mediated by factors such as BRCA1 and RAD51, relies on a repair template and hence is error-free, leading to precise genomic alterations. (B) The use of ssDNA oligonucleotides (ssODN) as donor templates has also been developed to harness HDR. This process is called single-stranded templated repair (SSTR). SSTR is generally more efficient due to the asymmetry of the Cas9-DNA complex, which leads to the release of the PAM-distal non-target strand. Therefore, a rational design of the ssODN donor template complementary to the strand that is first released improves precise editing. (C) The inhibition of NHEJ has been used to improve precise repair following Cas9-breaks. 53BP1 inhibition through ubiquitin variants, dominant negative forms, or expression of factors that displace 53BP1, has proven useful. Small molecule inhibitors against DNA-PKcs and LIG4 have also been used. (D) Cell cycle manipulation has also proved useful for enhancing HDR. HDR (depicted in blue) is only active in S/G2/M phases, contrary to NHEJ (depicted in orange), which is active throughout the cell cycle. Strategies to improve HDR have included the use of compounds (such as XL413, aphidicolin, and nocodazole) to block cells in HDR-permissive phases. A Cas9-CtIP fusion allows end-resection (and subsequently HDR) to occur throughout the entire cell-cycle. PAM, protospacer adjacent-motif.
